Caption: Data available in the peer-reviewed literature indicate that developmental exposure to higher chlorinated NDL PCB congeners, exemplified by PCB 95, or the lightly chlorinated contemporary congener, PCB 11, enhances dendritic arborization in pyramidal neurons of the hippocampus and cortex. PCB 95 and 11 act on different proximal molecular targets, but converge on the CREB signaling pathway. Abbreviations: Ca2+ = calcium, CREB = cAMP response element binding protein; RyR = ryanodine receptor, VDCC = voltage dependent calcium channel.
Paper: The developmental neurotoxicity of legacy vs. contemporary polychlorinated biphenyls (PCBs): Similarities and differences. Carolyn Klocke, et al. Environ Sci Pollut Res Int. ;27(9):8885-8896. PMC7220795, F2
Pathway figure: Schematic illustrating PCB effects on dendritic arborization
